Myh7 (MGI:MGI:2155600)
Organism: Mus musculus
Type: Gene Ontology causal activity model

Annotated activities:
- Myh7 acts causally upstream of or within cardiac muscle hypertrophy in response to stress [direct assay: PMID 24137001]
- Myh7 acts causally upstream of or within transition between fast and slow fiber [direct assay: PMID 18978355]
Other statements:
- Myh7 (located in Z disc (part of cardiac muscle cell)) [direct assay: PMID 21126233]
- Myh7 (located in cytoplasm) [direct assay: PMID 25139234]
- Myh7 (located in myofibril (part of cardiac muscle tissue)) [direct assay: PMID 9884344]
- Myh7 (located in myofibril) [direct assay: PMID 21884692]
- Myh7 (located in stress fiber) [direct assay: PMID 21126233]
- Myh7 (part of myosin complex (part of cardiac muscle tissue)) [direct assay: PMID 9884344]
- Myh7 (part of myosin complex (part of skeletal muscle tissue)) [direct assay: PMID 8482409]